Proposed Catalytic Mechanism Involving MnVII = O Intermediate for Water Oxidation by MnOx-300(A) Pathway for oxygen evolution from MnO4− catalyzed by MnIV molecule ().(B) Structure of the [MnIV(MnVIIO4)6]2− complex ()
Identifying MnVII-oxo Species during Electrochemical Water Oxidation by Manganese Oxide. Biaobiao Zhang, et al. iScience. 2018 Jun 29;4:144-152. PMC6147022, Figure 4

Proposed Catalytic Mechanism Involving MnVII = O Intermediate for Water Oxidation by MnOx-300(A) Pathway for oxygen evolution from MnO4− catalyzed by MnIV molecule ().(B) Structure of the [MnIV(MnVIIO4)6]2− complex (). It rapidly produces O2 at T ≥ −4°C.(C) Structure of the cubic Mn–nitride complex (). Pendant MnVII = O moiety is preferentially reactive in comparison with free MnO4−.(D) Mechanism for fast oxygen evolution from MnO4− with activation by a strong Lewis acid, i.e., BF3 (). Oxygen evolution from 7.6 mM KMnO4 completed within 200 s with the activation of 0.12 mM BF3⋅CH3CN.(E) Proposed catalytic cycle, involving MnVII = O, in MnOx-300-catalyzed water-oxidation reaction. The overall mechanistic process involves charge accumulation (S0 → S3), charge rearrangement (S3 → S4), active-state formation (S4 → S4′), and oxygen evolution (S4′ → S0).
